Type: small molecule
Organism: Homo sapiens

Targets:
[this small molecule] up-regulates the quantity of L-cysteine zwitterion (small molecule) as its precursor. PMID 19961860

Regulator: L-cystathionine dizwitterion
Identifier: CHEBI:58161